Reaction: 2-Acetyl-1-alkyl-sn-glycero-3-phosphocholine (MNXM732196) [side 1] = 2-Acetyl-1-alkyl-sn-glycero-3-phosphocholine (MNXM732196) [side 2]
Mass and charge balanced. Transport between compartments.
Compounds:
- 2-Acetyl-1-alkyl-sn-glycero-3-phosphocholine (MNXM732196; seedM:cpd02803), C10H21NO7P*, charge 0, SMILES [*]OC[C@H](COP(=O)([O-])OCC[N+](C)(C)C)OC(C)=O

The same reaction in each source database:
- ModelSEED: 2-Acetyl-1-alkyl-sn-glycero-3-phosphocholine [inside] = 2-Acetyl-1-alkyl-sn-glycero-3-phosphocholine [outside]

Names: TR_met237_c_r

Source identifiers: ModelSEED rxn33578
MetaNetX MNXR180341
